# (Gal)3 (GlcNAc)3
KEGG glycan G06201

Properties
  Mass: 1114
  Composition: (Gal)3 (GlcNAc)3

Cross-references
  CCSD
  GlyTouCan: G80600IS
  JCGGDB: JCGG-STR012261
